# POU3F1 (POU class 3 homeobox 1)

Organism: Homo sapiens
Source: CollecTRI
Content: signed transcription factor to target gene interactions collected from curated and text-mined resources

Activated targets (2):
- EGR2 (early growth response 2): GEREDB; PMID 11782409, 16311519, 19922439
- SOX2 (SRY-box transcription factor 2): TFactS; PMID 12136102

Repressed targets (6):
- KRT14 (keratin 14): ExTRI, GEREDB; PMID 11429405, 17195013
- MBP (myelin basic protein): ExTRI, GEREDB; PMID 7539003
- MMP19 (matrix metallopeptidase 19): ExTRI, GEREDB, NTNU curated; PMID 17195013
- MMP9 (matrix metallopeptidase 9): GEREDB; PMID 17195013
- MPZ (myelin protein zero): ExTRI, GOA; PMID 1705013
- WNT1 (Wnt family member 1): ExTRI, GEREDB; PMID 19527706

Targets with no sign in the literature, counted as activated by default (17):
- CCDC6 (coiled-coil domain containing 6): ExTRI; PMID 9742157
- CHRNA2 (cholinergic receptor nicotinic alpha 2 subunit): ExTRI; PMID 8756659
- CHRNA3 (cholinergic receptor nicotinic alpha 3 subunit): ExTRI; PMID 10559384, 8144606, 8756659
- CNTF (ciliary neurotrophic factor): ExTRI; PMID 16684879
- CXCR4 (C-X-C motif chemokine receptor 4): ExTRI, NTNU curated; PMID 14550764
- DHH (desert hedgehog signaling molecule): ExTRI; PMID 11746771
- FABP7 (fatty acid binding protein 7): ExTRI; PMID 21771320
- GAL (galanin and GMAP prepropeptide): ExTRI; PMID 9742157
- GDNF (glial cell derived neurotrophic factor): ExTRI; PMID 21816850
- GNRH1 (gonadotropin releasing hormone 1): GEREDB, TRRUST; PMID 9032292
- IL6 (interleukin 6): ExTRI; PMID 20687925
- IVL (involucrin): ExTRI, NTNU curated; PMID 17195013
- LORICRIN (loricrin cornified envelope precursor protein): ExTRI; PMID 23341029
- OXT (oxytocin/neurophysin I prepropeptide): ExTRI; PMID 8713948
- POU3F1 (POU class 3 homeobox 1): ExTRI; PMID 7690239, 8985119, 9032292, 9742157
- SSTR1 (somatostatin receptor 1): ExTRI; PMID 10866997
- ZFP42 (ZFP42 zinc finger protein): ExTRI, NTNU curated; PMID 9528758
